A KEGG ortholog group

[Pathways]
  Chemokine signaling pathway (map04062)
  VEGF signaling pathway (map04370)
  Focal adhesion (map04510)
  IgSF CAM signaling (map04517)
  Integrin signaling (map04518)
  Leukocyte transendothelial migration (map04670)
  Regulation of actin cytoskeleton (map04810)
  Bacterial invasion of epithelial cells (map05100)
  Shigellosis (map05131)
  Yersinia infection (map05135)
  Human cytomegalovirus infection (map05163)
  Human papillomavirus infection (map05165)
  Human immunodeficiency virus 1 infection (map05170)
  Viral carcinogenesis (map05203)
  Proteoglycans in cancer (map05205)

[Functional classification]
  KEGG Orthology (KO) > Brite Hierarchies > Protein families: signaling and cellular processes > Domain-containing proteins not elsewhere classified
  Domain-containing proteins not elsewhere classified > LIM domain-containing proteins > Paxillin family proteins

Name of this ortholog: paxillin
KEGG ortholog K05760
Symbol: PXN

[Genes in model organisms]
  Homo sapiens (human): PXN
  Mus musculus (house mouse): Pxn
  Drosophila melanogaster (fruit fly): Pax
  Caenorhabditis elegans (nematode): pxl-1
  Rattus norvegicus (rat): Pxn
  Danio rerio (zebrafish): pxna, pxnb

[References]
  Salgia R et al. Molecular cloning of human paxillin, a focal adhesion protein phosphorylated by P210BCR/ABL. J Biol Chem 270:5039-47 (1995) PMID:7534286
  Deakin NO and Turner CE. Paxillin comes of age. J Cell Sci 121:2435-44 (2008) doi:10.1242/jcs.018044
